Pathway: protoheme biosynthesis
Organism: Thermoplasma volcanium (strain ATCC 51530 / DSM 4299 / JCM 9571 / NBRC 15438 / GSS1)

Class: Porphyrin-containing compound metabolism

Sub-pathway: protoheme from protoporphyrin-IX
Step 1 of 1: Ferrochelatase, gene hemH (TV1316), UniProt Q978U9, EC 4.98.1.1
  heme b + 2 H(+) = protoporphyrin IX + Fe(2+) [RHEA:22584]
  Location: Cytoplasm
  Function: Catalyzes the ferrous insertion into protoporphyrin IX.
  Evidence for the pathway: by sequence model
